A biochemical reaction

Equation:
Toluene + Oxygen + NADH + H+ <=> Toluene-cis-dihydrodiol + NAD+

Compounds:
* NAD+ (C00003, C21H28N7O14P2)
* NADH (C00004, C21H29N7O14P2)
* Oxygen (C00007, O2)
* H+ (C00080, H)
* Toluene (C01455, C7H8)
* Toluene-cis-dihydrodiol (C04592, C7H10O2)

Substrate-product pairs:
* NAD+ / NADH (RC00001)
* Toluene / Toluene-cis-dihydrodiol (RC00098)

Pathways:
* Toluene degradation (map00623)
* Metabolic pathways (map01100)
* Microbial metabolism in diverse environments (map01120)
* Degradation of aromatic compounds (map01220)

Modules:
* Benzene/toluene degradation, benzene => catechol / toluene => 3-methylcatechol (M00547)

This reaction is toluene,NADH:oxygen oxidoreductase (1,2-hydroxylating).
KEGG reaction R03559

Enzymes:
* toluene dioxygenase (EC 1.14.12.11)

Orthologs:
* benzene/toluene/chlorobenzene dioxygenase subunit alpha (todC1, bedC1, K03268)
* benzene/toluene/chlorobenzene dioxygenase subunit beta (todC2, bedC2, K16268)
* benzene/toluene/chlorobenzene dioxygenase ferredoxin component (todB, tcbAc, K18089)
* benzene/toluene/chlorobenzene dioxygenase ferredoxin reductase component (todA, tcbAd, K18090)

Cross-references:
* RHEA: 16740
